Deregulation of mitochondrial Ca2 + signaling across major disease contexts
The importance of mitochondria and mitochondrial calcium signaling in health and disease: an updated outlook on inflammation. Giampaolo Morciano, et al. J Transl Med. 2026;24(NA). PMC12977683, F3

Deregulation of mitochondrial Ca2 + signaling across major disease contexts. The figure shows how altered Ca2 + transfer to mitochondria causes increased ROS production, mitochondrial permeabilization, release of mtDAMPs and activation of inflammatory pathways. Disease panels display typical outcomes of this imbalance: neuroinflammation in Alzheimer’s disease, heightened epithelial inflammatory responses in cystic fibrosis, mitochondrial stress responses and survival strategies in cancer, and Ca2 + -related mitochondrial failure leading to cardiomyocyte death in cardiovascular diseases. Overall, the schematic emphasizes mitochondrial Ca2 + imbalance as a common mechanism that drives inflammation and tissue dysfunction

Automatic matches of the figure's words to Homo sapiens gene names (unchecked): MCU, VAPB, NLRP3
